GLRX5: pathway-derived functional interactions
Reactome functional interaction network. Organism: Homo sapiens.

GLRX5 is acted on by [activation] HSCB.
GLRX5 is functionally linked, without direction, to [shared input] ISCA1, ISCA2.